Candidate Homo sapiens genes, from OCR of the figure and alias matching: GCA, ULK1, WIPI2, ATG7, ATG12, ATG5, ATG10

Caption: The working model of AMDE-1-induced canonical and noncanonical LC3 lipidation. AMDE-1 is able to induce both canonical autophagy and NCA. The ULK1 complex and the Beclin1–Atg14 complex are required in the canonical pathway, but not in the noncanonical pathway. However, the LC3 conjugation system is required in both pathways. While the phagophore provides the membrane platform for LC3 lipidation in canonical autophagy, the Golgi complex is likely the membrane platform for the noncanonical LC3 lipidation. Notably, the V-ATPase can have an important role in the latter by acting at the Golgi complex, although the exact molecular mechanism has yet to be determined. Thus, V-ATPase inhibitors, such as Baf, can cause LC3-II accumulation because of blockage of autolysosome degradation in canonical autophagy, but can cause LC3-II decrease because of suppression of Golgi signaling at the early stage in NCA. Different agents can thus affect the canonical and noncanonical pathways, which modulate the ultimate outcomes for cells treated with chemicals with dual capability, such as AMDE-1
Paper: Golgi-associated LC3 lipidation requires V-ATPase in noncanonical autophagy. Ying Gao, et al. Cell Death Dis. 2016 Aug;7(8):e2330. PMC5108321, F9
Pathway figure: The working model of AMDE-1-induced canonical and noncanonical LC3 lipidation
